U50488
KEGG compound C11796
Also called: trans-3,4-Dichloro-N-methyl-N-[2-(1-pyrrolidinyl)cyclohexyl]-benzeneacetamide

## Properties
* Formula: C19H26Cl2N2O
* Exact mass: 368.1422
* Mol weight: 369.3285

## Cross-references
* CAS: 67198-13-4
* PubChem: 13960
* ChEBI: 73358
* NIKKAJI: J253.797D
